# UDP-N-acetyl-alpha-D-glucosamine <=> Glycolipid
KEGG reaction R00422

## Equation
UDP-N-acetyl-alpha-D-glucosamine <=> Glycolipid

## Compounds
* UDP-N-acetyl-alpha-D-glucosamine (C00043, C17H27N3O17P2)
* Glycolipid (C05005)
